Bentazepam (USAN/INN)
KEGG drug D03083

## Properties
Formula: C17H16N2OS
Exact mass: 296.0983
Mol weight: 296.39

## Efficacy
Sedative-hypnotic

## Class
Neuropsychiatric agent
DG01835  Benzodiazepine sedative-hypnotics
DG01914  Anxiolytics, benzodiazepine derivatives

## Classification
Anatomical Therapeutic Chemical (ATC) classification > N NERVOUS SYSTEM > N05 PSYCHOLEPTICS > N05B ANXIOLYTICS > N05BA Benzodiazepine derivatives > N05BA24 Bentazepam
Drug groups > Neuropsychiatric agent > DG01835  Benzodiazepine sedative-hypnotics
Drug groups > Neuropsychiatric agent > DG01914  Anxiolytics, benzodiazepine derivatives

## Comment
Benzodiazepine derivative (thienodiazepine)
ATC code: N05BA24

## Cross-references
CAS: 29462-18-8
PubChem: 17397238
LigandBox: D03083
NIKKAJI: J19.281C
